One subsystem of  (BioModels MODEL2408040001), a genome-scale metabolic model of an unnamed organism: 15 reactions and 26 genes.

1. 2-dehydro-3-deoxy-phosphogluconate aldolase, EC 4.1.2.14
   2-Dehydro-3-deoxy-D-gluconate 6-phosphate → Pyruvate + Glyceraldehyde 3-phosphate  (cytoplasm)
   Genes: SCO0852 or SCO2298 or SCO3473 or SCO3495

2. transaldolase, EC 2.2.1.2
   Glyceraldehyde 3-phosphate + Sedoheptulose 7-phosphate ⇌ D-Fructose 6-phosphate + D-Erythrose 4-phosphate  (cytoplasm)
   Genes: SCO1936 or SCO6662

3. Sedoheptulose 1,7-bisphosphate D-glyceraldehyde-3-phosphate-lyase, EC 4.1.2.13
   Sedoheptulose 1,7-bisphosphate ⇌ Dihydroxyacetone phosphate + D-Erythrose 4-phosphate  (cytoplasm)
   Genes: SCO3649

4. transketolase, EC 2.2.1.1
   D-Xylulose 5-phosphate + D-Erythrose 4-phosphate ⇌ Glyceraldehyde 3-phosphate + D-Fructose 6-phosphate  (cytoplasm)
   Genes: SCO1935 or SCO6497 or SCO6663

5. transketolase, EC 2.2.1.1
   alpha-D-Ribose 5-phosphate + D-Xylulose 5-phosphate ⇌ Glyceraldehyde 3-phosphate + Sedoheptulose 7-phosphate  (cytoplasm)
   Genes: SCO1935 or SCO6497 or SCO6663

6. phosphofructokinase (s7p), EC 2.7.1.11
   ATP + Sedoheptulose 7-phosphate → H+ + ADP + Sedoheptulose 1,7-bisphosphate  (cytoplasm)
   Genes: SCO5426 or SCO2119 or SCO1214

7. glucose 1-dehydrogenase, EC 1.1.1.47
   NAD+ + D-Glucose → H+ + NADH + D-Glucono-1,5-lactone  (cytoplasm)
   Genes: SCO1335

8. gluconolactonase, EC 3.1.1.17
   H2O + D-Glucono-1,5-lactone ⇌ H+ + D-Gluconate  (cytoplasm)
   Genes: SCO0524

9. glucose 6-phosphate dehydrogenase, EC 1.1.1.49
   NADP+ + D-Glucose 6-phosphate → NADPH + H+ + 6-phospho-D-glucono-1,5-lactone  (cytoplasm)
   Genes: SCO1937 or SCO6661

10. 6-phosphogluconolactonase, EC 3.1.1.31
   H2O + 6-phospho-D-glucono-1,5-lactone → H+ + 6-Phospho-D-gluconate  (cytoplasm)
   Genes: SCO1939

11. phosphogluconate dehydrogenase (NADP), EC 1.1.1.44
   NADP+ + 6-Phospho-D-gluconate → NADPH + CO2 + D-Ribulose 5-phosphate  (cytoplasm)
   Genes: SCO0975 or SCO3877 or SCO6658 Closed in the default model.

12. ribulose 5-phosphate 3-epimerase, EC 5.1.3.1
   D-Ribulose 5-phosphate ⇌ D-Xylulose 5-phosphate  (cytoplasm)
   Genes: SCO1464

13. phosphoketolase, EC 4.1.2.9
   Phosphate + D-Xylulose 5-phosphate → H2O + Glyceraldehyde 3-phosphate + Acetyl phosphate  (cytoplasm)
   Genes: SCO0617

14. ribose-5-phosphate isomerase, EC 5.3.1.6
   alpha-D-Ribose 5-phosphate ⇌ D-Ribulose 5-phosphate  (cytoplasm)
   Genes: SCO0579 or SCO1224 or SCO2627

15. phosphogluconate dehydrogenase (NAD), EC 1.1.1.44
   NAD+ + 6-Phospho-D-gluconate → NADH + CO2 + D-Ribulose 5-phosphate  (cytoplasm)
   Genes: SCO0975 or SCO3877 or SCO6658

Subsystem: Pentose Phosphate Pathway